Metabolic map showing relative expression ratios (intensity of TF5015 versus that of W3110) of transcript levels in the central metabolic pathway (A) and the threonine biosynthetic pathway (B)
Global Analyses of Transcriptomes and Proteomes of a Parent Strain and an l-Threonine-Overproducing Mutant Strain. Jin-Ho Lee, et al. J Bacteriol. 2003 Sep;185(18):5442-5451. PMC193774, F3

Metabolic map showing relative expression ratios (intensity of TF5015 versus that of W3110) of transcript levels in the central metabolic pathway (A) and the threonine biosynthetic pathway (B). Abbreviations: GLC, glucose; PEP, phosphoenolpyruvate; PYR, pyruvate; LAC, lactate; Ac-CoA, acetyl-CoA; AC-P, acetyl-phosphate; ACE, acetate; CIT, citrate; ICT, isocitrate; α-KG, α-ketoglutarate; SUC-CoA, succinyl-CoA; FUM, fumarate; MAL, malate; OAA, oxaloacetate; GOL, glyoxylate; GLU, glutamate; GLN, glutamine; PRO, proline; ASP, aspartate; LYS, lysine; MET, methionine; β-AS-P, β-aspartyl phosphate; ASS, aspartate semialdehyde; HOM, homoserine; HOM-P, homoserine phosphate; THR, threonine; GLY, glycine; ILE, isoleucine; LEU, leucine; VAL, valine. The shaded and boxed numbers in the figure represent up- and downregulated genes, respectively, in TF5015.
